The role of cysteine synthase (CS) in cysteine biosynthesis in Escherichia coli
Combination of SAXS and Protein Painting Discloses the Three-Dimensional Organization of the Bacterial Cysteine Synthase Complex, a Potential Target for Enhancers of Antibiotic Action. Brenda Rosa, et al. Int J Mol Sci. 2019 Oct;20(20):5219. PMC6829319, F1

The role of cysteine synthase (CS) in cysteine biosynthesis in Escherichia coli. (A) The reductive sulfate assimilation pathway is composed of eight enzymes (in black, boxed) that catalyze the synthesis of L-cysteine starting from sulfate/thiosulfate. N-acetylserine (NAS) spontaneously forms from O-acetylserine (OAS) by an intramolecular O-to-N-acetyl shift. It binds to the transcriptional activator CysB and induces the expression of the cysteine operon. O-phosphoserine (OPS) is an alternative substrate of O-acetylserine sulfhydrylase isozyme B (CysM); (B) Sketch of the two alternative models that have been proposed for the quaternary arrangement of CS [], consistent with the observed stoichiometry. In the upper drawing, both active sites of the O-acetylserine sulfhydrylase isozyme A (CysK) dimer (yellow) are engaged by the C-terminal peptide of two subunits of the serine acetyltransferase (CysE) trimer (cyan). In the bottom drawing, only one active site of the dimer is involved in complex formation, while the second is unoccupied and available for catalysis.

Possible Homo sapiens genes, matched automatically to the figure's text: SH2B2, LRP5
